Regulator: ZM 336372
Type: chemical
Organism: Homo sapiens
Identifier: CID:5730

Targets:
ZM 336372 (chemical) down-regulates RAF1 by chemical inhibition. Other